Reaction: H2O + O2 + N-Methyl-D-aspartic acid <-> H2O2 + Oxaloacetate + Methylamine (SABIO-RK)

Caenorhabditis elegans: D-aspartate oxidase (EC 1.4.3.1), ddo-3 (O01739). Source: Comparative characterization of three D-aspartate oxidases and one D-amino acid oxidase from Caenorhabditis elegans (PMID 20564561).
  - N-Methyl-D-aspartic acid + H2O + O2 => H2O2 + Oxaloacetate + Methylamine; cofactor FAD; rate law Michaelis-Menten; recombinant; pH 8.3, 37 °C; kcat 1.52 ± 0.03 s^-1, concentration(N-Methyl-D-aspartic acid) 0.001 to 0.04 M, kcat/Km(N-Methyl-D-aspartic acid) 172 M^-1 s^-1, concentration(unknown compound) 0.00027 to 0.067 mg/ml, Km(N-Methyl-D-aspartic acid) 0.00887 ± 0.00047 M, concentration(FAD) 6e-05 M
Caenorhabditis elegans: D-aspartate oxidase (EC 1.4.3.1), ddo-1 (O45307). Source: Caenorhabditis elegans has two genes encoding functional d-aspartate oxidases (PMID 17140416).
  - N-Methyl-D-aspartic acid + O2 + H2O => Oxaloacetate + Methylamine + H2O2; rate law Michaelis-Menten; recombinant; pH 8.3, 37 °C; kcat/Km(N-Methyl-D-aspartic acid) 7300 M^-1 s^-1, kcat 6.13 s^-1, Vmax 0.0001467 katal g^-1, Km(N-Methyl-D-aspartic acid) 0.00084 M, concentration(N-Methyl-D-aspartic acid) 0 to 0.04 M
Caenorhabditis elegans: D-aspartate oxidase (EC 1.4.3.1), ddo-1 (O45307). Source: Comparative characterization of three D-aspartate oxidases and one D-amino acid oxidase from Caenorhabditis elegans (PMID 20564561).
  - H2O + O2 + N-Methyl-D-aspartic acid => Oxaloacetate + Methylamine + H2O2; cofactor FAD; rate law Michaelis-Menten; recombinant; pH 8.3, 37 °C; kcat 84.5 ± 1.1 s^-1, concentration(N-Methyl-D-aspartic acid) 0.001 to 0.04 M, concentration(unknown compound) 0.00027 to 0.067 mg/ml, kcat/Km(N-Methyl-D-aspartic acid) 5787 M^-1 s^-1, concentration(FAD) 6e-05 M, Km(N-Methyl-D-aspartic acid) 0.0146 ± 0.0004 M
Caenorhabditis elegans: D-aspartate oxidase (EC 1.4.3.1), ddo-2 (Q19564). Source: Caenorhabditis elegans has two genes encoding functional d-aspartate oxidases (PMID 17140416).
  - N-Methyl-D-aspartic acid + H2O + O2 => Oxaloacetate + H2O2 + Methylamine; rate law Michaelis-Menten; recombinant; pH 8.3, 37 °C; Km(N-Methyl-D-aspartic acid) 0.00184 M, kcat 3 s^-1, kcat/Km(N-Methyl-D-aspartic acid) 1629 M^-1 s^-1, Vmax 7.183e-05 katal g^-1, concentration(N-Methyl-D-aspartic acid) 0 to 0.04 M
Caenorhabditis elegans: D-aspartate oxidase (EC 1.4.3.1), ddo-2 (Q19564). Source: Comparative characterization of three D-aspartate oxidases and one D-amino acid oxidase from Caenorhabditis elegans (PMID 20564561).
  - O2 + H2O + N-Methyl-D-aspartic acid => H2O2 + Oxaloacetate + Methylamine; cofactor FAD; rate law Michaelis-Menten; recombinant; pH 8.3, 37 °C; concentration(FAD) 6e-05 M, concentration(N-Methyl-D-aspartic acid) 0.001 to 0.04 M, kcat/Km(N-Methyl-D-aspartic acid) 654 M^-1 s^-1, Km(N-Methyl-D-aspartic acid) 0.00923 ± 0.00033 M, kcat 6.04 ± 0.07 s^-1, concentration(unknown compound) 0.00027 to 0.067 mg/ml
Homo sapiens: D-aspartate oxidase (EC 1.4.3.1), DDO (Q99489). Source: Comparative characterization of three D-aspartate oxidases and one D-amino acid oxidase from Caenorhabditis elegans (PMID 20564561).
  - N-Methyl-D-aspartic acid + O2 + H2O => Methylamine + H2O2 + Oxaloacetate; tissue brain; cofactor FAD; rate law Michaelis-Menten; recombinant; pH 8.3, 37 °C; Km(N-Methyl-D-aspartic acid) 0.005 ± 0.00028 M, concentration(FAD) 6e-05 M, concentration(unknown compound) 0.00027 to 0.067 mg/ml, kcat/Km(N-Methyl-D-aspartic acid) 9778 M^-1 s^-1, concentration(N-Methyl-D-aspartic acid) 0.001 to 0.04 M, kcat 48.8 ± 0.8 s^-1
Rhodosporidium toruloides: D-amino-acid oxidase (EC 1.4.3.3), DAO1 (P80324). Source: Engineering the substrate specificity of D-amino-acid oxidase (PMID 12021281).
  - H2O + O2 + N-Methyl-D-aspartic acid => H2O2 + Methylamine + Oxaloacetate
  values for mutant M213R, pH 8.5, 25.0 °C: Km(N-Methyl-D-aspartic acid) 0.018 M, kcat(N-Methyl-D-aspartic acid) 1.317 s^-1, kcat/Km(N-Methyl-D-aspartic acid) 733.3 M^-1 s^-1